UDP-N-acetylglucosamine 4,6-dehydratase (configuration-retaining)
EC 4.2.1.135
Class: Lyases > Carbon-oxygen lyases > Hydro-lyases
Systematic name: UDP-N-acetyl-alpha-D-glucosamine hydro-lyase (configuration-retaining; UDP-2-acetamido-2,6-dideoxy-alpha-D-xylo-hex-4-ulose-forming)
Also called: PglF

## Reaction
- UDP-N-acetyl-alpha-D-glucosamine = UDP-2-acetamido-2,6-dideoxy-alpha-D-xylo-hex-4-ulose + H2O

## Reactions in KEGG
- UDP-N-acetyl-alpha-D-glucosamine <=> UDP-2-acetamido-4-dehydro-2,6-dideoxyglucose + H2O (R10266)

## Substrates
- UDP-N-acetyl-alpha-D-glucosamine

## Products
- UDP-2-acetamido-2,6-dideoxy-alpha-D-xylo-hex-4-ulose; H2O

## Pathways
- O-Antigen nucleotide sugar biosynthesis (map00541)
- Teichoic acid biosynthesis (map00552)
- Metabolic pathways (map01100)

## Comment
- Contains NAD+ as a cofactor [2]. This is the first enzyme in the biosynthetic pathway of N,N'-diacetylbacillosamine [1], the first carbohydrate in the glycoprotein N-linked heptasaccharide in Campylobacter jejuni. This enzyme belongs to the short-chain dehydrogenase/reductase family of enzymes.

## Orthologs
- UDP-N-acetylglucosamine 4,6-dehydratase (pdeG, K28372)
- UDP-N-acetylglucosamine 4,6-dehydratase (elg1, pglF, K24336)
- UDP-N-acetylglucosamine 4,6-dehydratase (lea1, K24301)
- UDP-N-acetylglucosamine 4,6-dehydratase (pglF, K15912)
- UDP-N-acetylglucosamine 4,6-dehydratase (wbpM, wbgZ, K24300)

## History
- EC 4.2.1.135 created 2012

## References
- Schoenhofen IC et al. Functional characterization of dehydratase/aminotransferase pairs from Helicobacter and Campylobacter: enzymes distinguishing the pseudaminic acid and bacillosamine biosynthetic pathways. J Biol Chem 281:723-32 (2006) PMID:16286454
- Olivier NB et al. In vitro biosynthesis of UDP-N,N'-diacetylbacillosamine by enzymes of the Campylobacter jejuni general protein glycosylation system. Biochemistry 45:13659-69 (2006) PMID:17087520
